A drug

Efficacy:
- Diagnostic aid, Radioactive agent

Name of this drug: Technetium Tc 99m sulfur colloid (USP)
KEGG drug D06048

Classification:
- Anatomical Therapeutic Chemical (ATC) classification > V VARIOUS > V09 DIAGNOSTIC RADIOPHARMACEUTICALS > V09D HEPATIC AND RETICULO ENDOTHELIAL SYSTEM > V09DB Technetium (99mTc), particles and colloids > V09DB05 Technetium (99mTc) sulfur colloid

Comment:
- ATC code: V09DB05
- Product: D06048<US>

Cross-references:
- PubChem: 47207706
